EC 2.3.1.23: 1-acylglycerophosphocholine O-acyltransferase (BRENDA) (part 5 of 8)
Reaction: acyl-CoA + 1-acyl-sn-glycero-3-phosphocholine = CoA + 1,2-diacyl-sn-glycero-3-phosphocholine

Function (continued):
- physiological function (fatty acyl chains of membrane phospholipids are regulated by various lysophospholipid acyltransferases (LPLATs). Cells respond to loading with excess polyunsaturated fatty acids (PUFAs), such as arachidonic acid, eicosapentaenoic acid, and docosahexaenoic acid. Dipalmitoylphosphatidylcholine (DPPC) is increased after the production of PUFA-containing phospholipids in cells loaded with PUFAs. An RNA interference screen of lipid-metabolizing enzymes reveals that lysophosphatidylcholine acyltransferase 1 (LPCAT1) is involved in the DPPC production, overview. Dipalmitoylphosphatidylcholine (DPPC) is produced via LPCAT1 to protect against excess PUFA-induced cytotoxicity); Homo sapiens [Akagi 2016]
- physiological function (fatty acyl chains of membrane phospholipids are regulated by various lysophospholipid acyltransferases (LPLATs). Cells respond to loading with excess polyunsaturated fatty acids (PUFAs), such as arachidonic acid, eicosapentaenoic acid, and docosahexaenoic acid. Dipalmitoylphosphatidylcholine (DPPC) is increased after the production of PUFA-containing phospholipids in cells loaded with PUFAs. In murine retina, in which PUFAs are highly enriched, DPPC is produced along with increase of PUFA-containing phospholipids. Dipalmitoylphosphatidylcholine (DPPC) is produced via LPCAT1 to protect against excess PUFA-induced cytotoxicity); Mus musculus [Akagi 2016]
- physiological function (generation of mice bearing a hypomorphic allele of isoform Lpcat1. Newborn Lpcat1 hypomorphic mice show varying perinatal mortality from respiratory failure, with affected animals demonstrating hallmarks of respiratory distress such as atelectasis and hyaline membranes. Lpcat1 mRNA levels are reduced in newborn Lpcat1 hypomorphic mice and directly correlate with saturated phosphatidylcholine content, LPCAT1 activity, and survival. Surfactant isolated from dead Lpcat1 hypomorphic mice fails to reduce minimum surface tension to wild-type levels. Full LPCAT1 activity is required to achieve the levels of saturated phosphatidylcholine essential for the transition to air breathing); Mus musculus [Bridges 2010]
- physiological function (glycerophospholipids have important structural and functional roles in cells and are the main components of cellular membranes. Glycerophospholipids are formed via the de novo pathway (Kennedy pathway) and are subsequently matured in the remodeling pathway (Lands' cycle). Lands' cycle consists of two steps: deacylation of phospholipids by phospholipases A2 and reacylation of lysophospholipids by lysophospholipid acyltransferases (LPLATs). LPLATs play key roles in the maturation and maintenance of the fatty acid composition of biomembranes, and cell differentiation. Lysophosphatidylcholine acyltransferase 4 is involved in chondrogenic differentiation of ATDC5 cells into chondrocytes. Lysophosphatidylcholine acyltransferase 4 (LPCAT4) mRNA expression and LPCAT enzymatic activity towards oleoyl-, linoleoyl-, (5Z,8Z,11Z,14Z)-eicosatetraenoyl-, and docosahexaenoyl-CoA increases in the late stage of chondrogenic differentiation, when mineralization occurs. Lysophosphatidylcholine (LPC) is involved in the pathogenesis of various lung disorders, including acute respiratory distress syndrom); Mus musculus [Shindou 2017]
- physiological function (hepatic lysophosphatidylcholine acyltransferase 3 (LPCAT3) has critical functions in triglycerides transport and endoplasmic reticulum stress response due to its unique ability to catalyze the incorporation of polyunsaturated fatty acids into phospholipids. Hepatic lysophosphatidylcholine acyltransferase 3 is encoded by a target gene regulated by peroxisome proliferator-activated receptor delta); Homo sapiens, Mus musculus [Singh 2017]
- physiological function (histone H4 protein is subject to palmitoylation catalyzed by Lpcat1 in a calcium-regulated manner. Cytosolic Lpcat1 shifts into the nucleus in lung epithelia in response to exogenous Ca2+. Nuclear Lpcat1 colocalizes with and binds to histone H4, where it catalyzes histone H4 palmitoylation. Residue Ser47 within histone H4 serves as a putative acceptor site, indicative of Lpcat1-mediated O-palmitoylation. Lpcat1 knock-down or expression of a histone H4 Ser47A mutant protein in cells decrease cellular mRNA synthesis); Mus musculus [Zou 2011]
- physiological function (in a diacylglycerol acyltransferase 1/diacylglycerol acyltransferase 2/phospholipid:diacylglycerol acyltransferase triple mutant the total lipid% dry cell weight as a percentage of the wild-type strain is 13%); Yarrowia lipolytica [Zhang 2012]
- physiological function (lysophosphatidylcholine acyl transferase activity is expressed by peroxiredoxin 6, Prdx6, that shows a strong preference for lysophosphatidylcholine (LPC) as the head group and for palmitoyl CoA in the acylation reaction. The enzyme is a peroxiredoxin-6 (EC 1.11.1.27). Prdx6 also has a phospholipase A 2 (PLA2, EC 3.1.1.4) activity that plays important physiological roles in the synthesis of lung surfactant and in the repair of peroxidized cell membranes. These functions require the activity of a lysophospholipid acyl transferase as a critical component of the phospholipid remodeling pathway. A linear incorporation of labeled fatty acyl CoA into dipalmitoyl phosphatidylcholine (PC) indicated that lysophosphatidylcholine generated by Prdx6 PLA2 activity remains bound to the enzyme for the reacylation reaction. Prdx6 is a complete enzyme comprising both PLA2 and LPCAT activities for the remodeling pathway of PC synthesis or for repair of membrane lipid peroxidation. The remodeling pathway for the repair of peroxidized cell membranes presumably occurs at the cytoplasmic face of the affected cell membrane); Homo sapiens, Rattus norvegicus [Fisher 2016]
- physiological function (lysophosphatidylcholine acyl transferase activity is expressed by peroxiredoxin 6, Prdx6, that shows a strong preference for lysophosphatidylcholine (LPC) as the head group and for palmitoyl CoA in the acylation reaction. The enzyme is a peroxiredoxin-6 (EC 1.11.1.27). Prdx6 also has a phospholipase A 2 (PLA2, EC 3.1.1.4) activity that plays important physiological roles in the synthesis of lung surfactant and in the repair of peroxidized cell membranes. These functions require the activity of a lysophospholipid acyl transferase as a critical component of the phospholipid remodeling pathway. A linear incorporation of labeled fatty acyl CoA into dipalmitoyl phosphatidylcholine (PC) indicates that lysophosphatidylcholine generated by Prdx6 PLA2 activity remains bound to the enzyme for the reacylation reaction. Prdx6 is a complete enzyme comprising both PLA2 and LPCAT activities for the remodeling pathway of PC synthesis or for repair of membrane lipid peroxidation. The remodeling pathway for the repair of peroxidized cell membranes presumably occurs at the cytoplasmic face of the affected cell membrane); Mus musculus [Fisher 2016]
- physiological function (lysophosphatidylcholine acyltransferase 1 (LPCAT1), as an LD phospholipid-remodelling enzyme, plays a role in liver lipid metabolism and HCV infectious cycle); Homo sapiens [Beilstein 2017]
- physiological function (lysophosphatidylcholine acyltransferase 3 (LPCAT3) is an important enzyme in phospholipid remodeling, a process that influences the biophysical properties of cell membranes and thus cell function. LPCAT3 is involved in several diseases, including atherosclerosis, non-alcoholic steatohepatitis, and carcinoma); Homo sapiens [Du 2019]
- physiological function (lysophosphatidylethanolamine acyltransferase 2 (LPEAT2), one of the enzymes that play a role in the remodeling pathway, has been reported to have lysophosphatidylcholine acyltransferase (LPCAT) and lysophosphatidylglycerol acyltransferase (LPGAT) activities with 16:0-CoA, 18:0-CoA, and 18:1-CoA as donors. LPEAT2 incorporates docosahexanoic acid (DHA) into phospholipids and has possible functions for fatty acid-induced cell death. LPEAT2 shows endogenous LPEAT activity with 22:6-CoA, and functions in modulating 22:6/20:4 ratios of phospholipids. LPEAT2 plays a role in inducing cell death DHA-dependently. Cell death induced by DHA is dependent on mLPEAT2, insights on mechanisms of neuronal necrosis); Mus musculus [Eto 2020]
- physiological function (lysophospholipid acyltransferases (LPLATs) regulate the diversification of fatty acid composition in biological membranes. Lysophosphatidylcholine acyltransferases (LPCATs) are members of the LPLATs that play a role in inflammatory responses. LPCAT3 is reported to be a major contributor to increase polyunsaturated fatty acids, including linoleic acid and arachidonic acid, and is associated with inflammatory responses in human primary macrophages, and the enzyme LPCAT3 plays an important role in M1/M2-macrophage polarization, analysis of the underlying mechanism); Homo sapiens [Taniguchi 2015]
- physiological function (phosphatidylcholine is the major site for polyunsaturated fatty acid synthesis. Enzyme lysophosphatidylcholine acyltransferase can transfer polyunsaturated fatty acids on phosphatidylcholine directly into the acyl-CoA pool, making these polyunsaturated fatty acids available for the diacylglycerol acyltransferase (DGAT)-catalyzed reaction for triacylglycerol production, proposed mechanism, overview); Linum usitatissimum [Pan 2015]
- physiological function (pulmonary surfactant, a mixture of proteins and phospholipids, plays an important role in facilitating gas exchange by maintaining alveolar stability. Saturated phosphatidylcholine, the major component of surfactant, is synthesized both de novo and by the remodeling of unsaturated phosphatidylcholine by lyso-PC acyltransferase 1 (LPCAT1). After synthesis in the endoplasmic reticulum, saturated phosphatidylcholine is routed to lamellar bodies for storage prior to secretion. The enzyme forms a transient complex with saturated phosphatidylcholine and specific phospholipid transport protein(s) to initiate trafficking of saturated phosphatidylcholine from the endoplasmic reticulum to the lamellar bodies); Mus musculus [Lin 2015]
- physiological function (role for LPCAT1 in respiratory function: the production of surfactant phospholipids); Mus musculus [Kita 2019]
- physiological function (role for LPCAT3 in lipid and energy homeostasis); Mus musculus [Kita 2019]
- physiological function (the enzyme is involved in the Lands cycle, it controls the fatty acid composition at the sn-2 position of glycerophospholipids and the availability of fatty acids, such as arachidonic acid, used for eicosanoid synthesis. LPCAT3 gene expression is regulated by liver X receptor in human primary macrophages and monocytes. Liver X receptor stimulation significantly enhances the lysophospholipid acyltransferase activity of LPCAT3 increasing the arachidonic acid content in the polar lipid fraction, specifically in phosphatidylcholines. Preconditioning of human macrophages by LXR agonist treatment increases the release of arachidonate-derived eicosanoids, such as prostaglandin E2 and thromboxane after lipopolysaccharide stimulation, with a significant attenuation by LPCAT3 silencing); Homo sapiens [Ishibashi 2013]

Expression:
- down-regulated (lipopolysaccharide significantly downregulates the mRNA expression of isozyme LPCAT3); Homo sapiens [Taniguchi 2015]
- up-regulated (LPCAT2 expression is increased by 16 h treatment with lipopolysaccharides); Mus musculus [Kita 2019]
- up-regulated (LPCAT4 mRNA expression increases during chondrogenic differentiation); Mus musculus [Shindou 2017]
- up-regulated (enzyme LPCAT3 is upregulated by liver X receptor LXR agonists, e.g. T0901317, in human macrophages); Homo sapiens [Ishibashi 2013]
- up-regulated (hepatic LPCAT3 gene is transcriptionally regulated by peroxisome proliferator-activated receptor delta (PPARdelta). Activation of PPARdelta by agonist L165041 in mice increases hepatic LPCAT3 mRNA abundance and LPCAT enzymatic activity, which is associated with increased incorporations of arachidonate into liver phosphatidylcholine and phosphatidylethanolamine. Liver X receptor (LXR) is the important transcription factor controlling LPCAT3 expression in liver tissue via an LXR response element (LXRE) in the proximal promoter region of the murine Lpcat3 gene. The ligand-induced activation of LXR reduces hepatic inflammation and emdoplasmic reticulum stress in hyperlipidemic mice through a LPCAT3-mediated mechanism); Mus musculus [Singh 2017]
- up-regulated (hepatic LPCAT3 gene is transcriptionally regulated by peroxisome proliferator-activated receptor delta (PPARdelta). Adenovirus-mediated knockdown of PPARdelta in cultured hepatic cells and liver tissue reduced LPCAT3 mRNA levels, and exogenous overexpression of PPARdelta increases LPCAT3 mRNA expression. Activation of PPARdelta in Hep-G2, Huh-7, and Hepa 1-6 cells with its specific agonists increases LPCAT3 mRNA levels in all three hepatic cell lines. The functional PPAR-responsive element to a proximal region from -135 to -123 of the LPCAT3 promoter plays an essential role in mediating PPARdelta-induced transactivation of the LPCAT3 gene. Upregulation of human LPCAT3 promoter activity in HepG2 cells by PPARdelta agonists, e.g. L165041 and GW0742, and LXR agonist, e.g. GW3965. Specific interaction of PPARdelta with PPRE1 motif of LPCAT3 promoter is enhanced by ligand treatment); Homo sapiens [Singh 2017]
- up-regulated (upregulated in colorectal adenocarcinomas (compared to normal mucosas)); Homo sapiens [Mansilla 2009]

Localisation:
- the remodeling pathway for the repair of peroxidized cell membranes presumably occurs at the cytoplasmic face of the affected cell membrane; Homo sapiens, Mus musculus, Rattus norvegicus [Fisher 2016]
- cytoplasm (Prdx6 is a unique LPCAT enzyme with demonstrated cytoplasmic localization); Homo sapiens, Mus musculus, Rattus norvegicus [Fisher 2016]
- cytosol; Oryctolagus cuniculus [Needleman 1985]
- endoplasmic reticulum; Sus scrofa, Homo sapiens, Mus musculus [Ezaki 1994, Zhao 2008, Moessinger 2011, Lin 2015]
- endoplasmic reticulum (associated with); Homo sapiens [Yang 2004]
- endoplasmic reticulum membrane; Homo sapiens, Rattus norvegicus [Chambers 2005]
- Golgi membrane (Golgi membrane tubule formation can result from increasing the content of lysophospholipids in membranes, either by stimulation of a phospholipase A2 or by inhibition of an lysophosphatidylcholine acyltransferase. The two opposing enzyme activities may help to coordinately regulate Golgi membrane shape and tubule formation); Rattus norvegicus [Drecktrah 2003]
- Golgi membrane (associated); Homo sapiens, Rattus norvegicus [Chambers 2005]
- Golgi membrane (associated with, catalytic domain of the enzyme is exposed to the cytosol rather than to lumen of the Golgi cisternae); Rattus norvegicus [Chambers 2004]
- lamellar body; Homo sapiens, Mus musculus, Rattus norvegicus [Fisher 2016]
- lipid droplet (in addition to endoplasmic reticulum, both isoforms LCAT1 and LCAT2 localize to lipid droplets, which consist of a core of neutral lipids surrounded by a monolayer of phospholipid, mainly phosphatidylcholine. This dual localization is enabled by the monotopic topology of the enzymes with both termini facing the cytoplasm, irrespective of supplementation with oleic acid. Lipid droplets have the ability to locally synthesize phosphatidylcholine and this activity correlates with the LPCAT1 and -2 expression levels); Homo sapiens [Moessinger 2011]
- membrane; Mus musculus, Bos taurus, Cavia porcellus, Mammalia, Oryctolagus cuniculus, Sus scrofa, Homo sapiens [Waku 1977, Weltzien 1979, Choy 1992, Kerkhoff 1998, Rusnak 2000, Kawana 2019, Du 2019]
- membrane (2 distinct enzymes: a peripheral and a CHAPS insoluble integral membrane enzyme); Sus scrofa [Kerkhoff 1996]
- membrane (membrane-bound); Homo sapiens [Ishibashi 2013]
- membrane (plasma membrane); Rattus norvegicus [Choy 1992, Momchilova 1991]
- membrane (the enzyme contains 3 transmembrane domains); Mus musculus, Rattus norvegicus [Nakanishi 2006]
- membrane (the enzyme contains a transmembrane domain); Mus musculus, Rattus norvegicus [Chen 2006]
- microsome; Saccharomyces cerevisiae, Rattus norvegicus, Oncorhynchus mykiss, Oryctolagus cuniculus, Cavia porcellus, Sus scrofa, Bos taurus, Mesocricetus auratus, Mus musculus, Mammalia, Helianthus annuus, Brassica napus, Linum usitatissimum, Carthamus tinctorius, Homo sapiens, Arabidopsis thaliana, Camelina sativa [Yamada 1977, Yamashita 1981, Koshlukova 1992, Livermore 1988, Estrada 1985, Estrada 1984, Gavino 1982, Lands 1965, Wise 1980, Choy 1992, Deka 1986, Sanjanwala 1988, Sanjanwala 1989, Baker 1981, Hill 1968, Holub 1980, Van den Bosch 1967, Yamashita 1975, Miki 1977, Holub 1979, Hasegawa-Sasaki 1980, Iritani 1984, Yamashita 1973, Alberghina 1995, Fyrst 1996]
- microsome; further papers [Castagnet 1997, Fraser 2000, Furukawa-Stoffer 2003, Jackson 2008, Yamazaki 2013, Pan 2015, Lager 2015, Akagi 2016, Jasieniecka-Gazarkiewicz 2016, Klinska 2019]
- microsome (membrane-bound, at least a sizable portion of the active center of the enzyme is embedded in the membrane interior); Mus musculus, Rattus norvegicus [Renooij 1981]
- mitochondrion; Cavia porcellus, Mammalia, Saccharomyces cerevisiae [Choy 1992, Arthur 1987, Testet 2005]
- mitochondrion (probably associated with the outer membrane); Solanum tuberosum [Testet 1996]
- nucleus (membrane); Oryctolagus cuniculus [Baker 1981]
- plastid (plastid membrane); Allium ampeloprasum [Akermoum 2000]

References:
[Yamada 1977] Yamada, K.; Okuyama, H.; Endo, Y.; Ikezawa, H. Acyltransferase systems involved in phospholipid metabolism in Saccharomyces cerevisiae (1977), Arch. Biochem. Biophys., 183, 281-289.
[Yamashita 1981] Yamashita, S.; Hosaka, K.; Miki, Y.; Numa, S. Glycerolipid acyltransferases from rat liver: 1-acylglycerophosphate acyltransferase, 1-acylglycerophosphorylcholine acyltransferase, and diacylglycerol acyltransferase (1981), Methods Enzymol., 71, 528-536.
[Koshlukova 1992] Koshlukova, S.; Momchilova-Pankova, A.; Markovska, T.; Kumanov, K. Phospholipid dependence of rat liver microsomal acyl:CoA synthetase and acyl-CoA:1-acyl-sn-glycero-3-phosphocholine O-acyltransferase (1992), J. Membr. Biol., 127, 113-119.
[Livermore 1988] Livermore, R.C.; Hazel, J.R. Properties of microsomal acyl-CoA:lysophosphatidylcholine acyltransferase from liver of thermally acclimated rainbow trout, Salmo gairdneri (1988), J. Comp. Physiol. B, 158, 363-368.
[Estrada 1985] Estrada, P.; Acebal, C.; Arche, R. Substrate selectivity of acyl-CoA:lysolecithin acyltransferase from rabbit lung (1985), Mol. Cell. Biochem., 69, 49-54.
[Estrada 1984] Estrada, P.; Acebal, C.; Bauluz, C.; Casals, C.; Arche, R. Influence of temperature on stability and activity of lysolecithin acyltransferase and acyl-CoA hydrolase from rabbit lung (1984), Biochem. Int., 8, 339-346.
[Gavino 1982] Gavino, V.C.; Deamer, D.W. Purification of acyl CoA:1-acyl-sn-glycero-3-phosphorylcholine acyltransferase (1982), J. Bioenerg. Biomembr., 14, 513-526.
[Waku 1977] Waku, K.; Nakazawa, Y. Regulation of the fatty acid composition of alkyl ether phospholipid in Ehrlich ascites tumor cells. The substrate specificities of 1-O-alkylglycerol 3-phosphate and 1-O-alkylglycero-3-phosphocholine acyltransferases (1977), J. Biochem., 82, 1779-1784.
[Lands 1965] Lands, W.E.M.; Hart, P. Metabolism of glycerolipids. VI. Specificities of acyl-CoA: phospholipid acyltransferases (1965), J. Biol. Chem., 240, 1905-1911.
[Weltzien 1979] Weltzien, H.U.; Richter, G.; Ferber, E. Detergent properties of water-soluble choline phosphatides. Selective solubilization of acyl-CoA:lysolecithin acyltransferase from thymocyte plasma membranes (1979), J. Biol. Chem., 254, 3652-3657.
[Wise 1980] Wise, R.W.; Sun, G.Y.; MacQuarrie, R. The kinetic properties of oleoyl-CoA:1-acyl-sn-glycero-3-phosphocholine O-acyltransferase from mouse-brain microsomes (1980), Eur. J. Biochem., 109, 201-206.
[Choy 1992] Choy, P.C.; Tardi, P.G.; Mukherjee, J.J. Lysophosphatidylcholine acyltransferase (1992), Methods Enzymol., 209, 80-86.
[Needleman 1985] Needleman, P.; Wyche, A.; Sprecher, H.; Elliott, W.J.; Evers, A. A unique cardiac cytosolic acyltransferase with preferential selectivity for fatty acids that form cyclooxygenase/lipoxygenase metabolites and reverse essential fatty acid deficiency (1985), Biochim. Biophys. Acta, 836, 267-273.
[Deka 1986] Deka, N.; Sun, G.Y.; MacQuarrie, R. Purification and properties of acyl-CoA:1-acyl-sn-glycero-3-phosphocholine-O-acyltransferase from bovine brain microsomes (1986), Arch. Biochem. Biophys., 246, 554-563.
[Sanjanwala 1988] Sanjanwala, M.; Sun, G.Y.; Cutrera, M.A.; MacQuarrie, R. Acylation of lysophosphatidylcholine in bovine heart muscle microsomes: purification and kinetic properties of acyl-CoA: 1-acyl-sn-glycero-3-phosphocholine O-acyltransferase (1988), Arch. Biochem. Biophys., 265, 476-483.
[Sanjanwala 1989] Sanjanwala, M.; Sun, G.Y.; MacQuarrie, R. Purification and kinetic properties of lysophosphatidylinositol acyltransferase from bovine heart muscle microsomes and comparison with lysophosphatidylcholine acyltransferase (1989), Arch. Biochem. Biophys., 271, 407-413.
[Baker 1981] Baker, R.R.; Chang, H.Y. A comparison of lysophosphatidylcholine acyltransferase activities in neuronal nuclei and microsomes isolated from immature rabbit cerebral cortex (1981), Biochim. Biophys. Acta, 666, 223-229.
[Arthur 1987] Arthur, G.; Page, L.L.; Zaborniak, C.L.; Choy, P.C. The acylation of lysophosphoradylglycerocholines in guinea-pig heart mitochondria (1987), Biochem. J., 242, 171-175.
[Hill 1968] Hill, E.E.; Lands, W.E.M. Incorporation of long-chain and polyunsaturated acids into phosphatidate and phosphatidylcholine (1968), Biochim. Biophys. Acta, 152, 645-648.
[Holub 1980] Holub, B.J.; Piekarski, J.; Possmayer, F. Relative suitability of 1-palmitoyl and 1-stearoyl homologues of 1-acyl-sn-glycerylphosphorylcholine and different acyl donors for phosphatidylcholine synthesis via acyl-CoA:1-acyl-sn-glycero-3-phosphorylcholine acyltransferase in rat lung microsomes (1980), Can. J. Biochem., 58, 434-439.
[Van den Bosch 1967] Van den Bosch, H.; Van Golde, L.M.G.; Eibl, H.; Van Deenen, L.L.M. The acylation of 1-acylglycero-3-phosphorylcholines by rat-liver microsomes (1967), Biochim. Biophys. Acta, 144, 613-623.
[Yamashita 1975] Yamashita, S.; Nakaya, N.; Miki, Y.; Numa, S. Separation of 1-acylglycerolphosphate acyltransferase and 1-acylglycerolphosphorylcholine acyltransferase of rat liver microsomes (1975), Proc. Natl. Acad. Sci. USA, 72, 600-603.
[Miki 1977] Miki, Y.; Hosaka, K.; Yamashita, S.; Handa, H.; Numa, S. Acyl-acceptor specificities of 1-acylglycerolphosphate acyltransferase and 1-acylglycerophosphorylcholine acyltransferase resolved from rat liver microsomes (1977), Eur. J. Biochem., 81, 433-441.
[Holub 1979] Holub, B.J.; Macnaughton, J.A.; Piekarski, J. Synthesis of 1-palmitoyl and 1-stearoyl phosphatidylcholines from mixtures of acyl acceptors via acyl-CoA:1-acyl-sn-glycero-3-phosphorylcholine acyltransferase in liver microsomes (1979), Biochim. Biophys. Acta, 572, 413-422.
[Hasegawa-Sasaki 1980] Hasegawa-Sasaki, H.; Ohno, K. Extraction and partial purification of acyl-CoA:1-acyl-sn-glycero-3-phosphocholine acyltransferase from rat liver microsomes (1980), Biochim. Biophys. Acta, 617, 205-217.
[Renooij 1981] Renooij, W.; Snyder, F. Transmembrane orientation of palmitoyl-CoA: lysophosphatidylcholine acyltransferase in microsomes isolated from an alveolar type II cell adenoma and rat liver (1981), Biochim. Biophys. Acta, 666, 468-474.
[Iritani 1984] Iritani, N.; Ikeda, Y.; Kajitani, H. Selectivities of 1-acylglycerophosphorylcholine acyltransferase and acyl-CoA synthetase for n-3 polyunsaturated fatty acids in platelets and liver microsomes (1984), Biochim. Biophys. Acta, 793, 416-422.
[Momchilova 1991] Momchilova, A.B.; Markovska, T.T.; Koshlukova, S.E.; Koumanov, K.S.; Pankov, R.G. Phospholipid modifications influence acyl-CoA:1-acyl-glycero-3-phosphocholine O-acyltransferase in rat liver plasma membranes (1991), Biochem. Cell Biol., 69, 643-648.
[Yamashita 1973] Yamashita, S.; Hosaka, K.; Numa, S. Acyl-donor specificities of partially purified 1-acylglycerophosphate acyltransferase, 2-acylglycerophosphate acyltransferase and 1-acylglycerophosphorylcholine acyltransferase from rat-liver microsomes (1973), Eur. J. Biochem., 38, 25-31.
[Ezaki 1994] Ezaki, M.; Inoue, Y.; Tomita, I.; Tomita, T. Enhancement of lysolecithin acyltransferase activity by LDL in thrombin-stimulated porcine-cultured endothelial cells (1994), Biochim. Biophys. Acta, 1213, 75-81.
[Alberghina 1995] Alberghina, M.; Lupo, G.; Anfuso, C.D.; el Ghonemy, S.H. Lipid peroxidation inhibits acyl-CoA:-1-acyl-sn-glycero-3-phosphocholine O-acyltransferase but not CTP: phosphocholine cytidylyltransferase activity in rat brain membranes (1995), Neurochem. Int., 26, 477-487.
[Kerkhoff 1996] Kerkhoff, C.; Gehring, L.; Habben, K.; Resch, K.; Kaever, V. Identification of two different lysophosphatidylcholine:acyl-CoA acyltransferases (LAT) in pig spleen with putative distinct topological localization (1996), Biochim. Biophys. Acta, 1302, 249-256.
[Testet 1996] Testet, E.; Bessoule, J.J.; Mongrand, S.; Guillot-Salomon, T.; Cantrel, C.; Cassagne, C. Occurrence of an acyl-CoA:1-acylglycerophosphorylcholine acyltransferase in plant mitochondria (1996), FEBS Lett., 399, 87-91.
[Fyrst 1996] Fyrst, H.; Pham, D.V.; Lubin, B.H.; Kuypers, F.A. Formation of vesicles by the action of acyl-CoA:1-acyllsophosphatidylcholine acyltransferase from rat liver microsomes: optimal solubilization conditions and analysis of lipid composition and enzyme activity (1996), Biochemistry, 35, 2644-2650.
[Castagnet 1997] Castagnet, P.I.; Giusto, N.M. Acyl-CoA:lysophosphatidylcholine acyltransferase activity in bovine retina rod outer segments (1997), Arch. Biochem. Biophys., 340, 124-134.
[Kerkhoff 1998] Kerkhoff, C.; Habben, K.; Gehring, L.; Resch, K.; Kaever, V. Substrate specificity of acyl-CoA:lysophospholipid acyltransferase (LAT) from pig spleen (1998), Arch. Biochem. Biophys., 351, 220-226.
[Akermoum 2000] Akermoum, M.; Testet, E.; Cassagne, C.; Bessoule, J.J. Solubilization of the plastidial lysophosphatidylcholine acyltransferase from Allium porrum leaves: towards plants devoid of eukaryotic plastid lipids? (2000), Biochem. Soc. Trans., 28, 713-715.
[Fraser 2000] Fraser, T.; Stobart, K. Partial purification and photoaffinity labelling of sunflower acyl-CoA:lysophosphatidylcholine acyltransferase (2000), Biochem. Soc. Trans., 28, 715-718.
[Rusnak 2000] Rusnak, A.; Coghlan, G.; Zelinski, T.; Hatch, G.M. Incorporation of fatty acids into phosphatidylcholine is reduced during storage of human erythrocytes: evidence for distinct lysophosphatidylcholine acyltransferases (2000), Mol. Cell. Biochem., 213, 137-143.
[Chambers 2004] Chambers, K.; Brown, W.J. Characterization of a novel CI-976-sensitive lysophospholipid acyltransferase that is associated with the Golgi complex (2004), Biochem. Biophys. Res. Commun., 313, 681-686.
[Testet 2005] Testet, E.; Laroche-Traineau, J.; Noubhani, A.; Coulon, D.; Bunoust, O.; Camougrand, N.; Manon, S.; Lessire, R.; Bessoule, J.J. Ypr140wp, 'the yeast tafazzin', displays a mitochondrial lysophosphatidylcholine (lyso-PC) acyltransferase activity related to triacylglycerol and mitochondrial lipid synthesis (2005), Biochem. J., 387, 617-626.
[Yang 2004] Yang, Y.; Cao, J.; Shi, Y. Identification and characterization of a gene encoding human LPGAT1, an endoplasmic reticulum-associated lysophosphatidylglycerol acyltransferase (2004), J. Biol. Chem., 279, 55866-55874.
[Furukawa-Stoffer 2003] Furukawa-Stoffer, T.L.; Boyle, R.M.; Thomson, A.L.; Sarna, M.A.; Weselake, R.J. Properties of lysophosphatidylcholine acyltransferase from Brassica napus cultures (2003), Lipids, 38, 651-656.
[Drecktrah 2003] Drecktrah, D.; Chambers, K.; Racoosin, E.L.; Cluett, E.B.; Gucwa, A.; Jackson, B.; Brown, W.J. Inhibition of a Golgi complex lysophospholipid acyltransferase induces membrane tubule formation and retrograde trafficking (2003), Mol. Biol. Cell, 14, 3459-3469.
[Nakanishi 2006] Nakanishi, H.; Shindou, H.; Hishikawa, D.; Harayama, T.; Ogasawara, R.; Suwabe, A.; Taguchi, R.; Shimizu, T. Cloning and characterization of mouse lung-type acyl-CoA:lysophosphatidylcholine acyltransferase 1 (LPCAT1). Expression in alveolar type II cells and possible involvement in surfactant production (2006), J. Biol. Chem., 281, 20140-20147.
[Chambers 2005] Chambers, K.; Judson, B.; Brown, W.J. A unique lysophospholipid acyltransferase (LPAT) antagonist, CI-976, affects secretory and endocytic membrane trafficking pathways (2005), J. Cell Sci., 118, 3061-3071.
[Chen 2006] Chen, X.; Hyatt, B.A.; Mucenski, M.L.; Mason, R.J.; Shannon, J.M. Identification and characterization of a lysophosphatidylcholine acyltransferase in alveolar type II cells (2006), Proc. Natl. Acad. Sci. USA, 103, 11724-11729.
[Zhao 2008] Zhao, Y.; Chen, Y.Q.; Bonacci, T.M.; Bredt, D.S.; Li, S.; Bensch, W.R.; Moller, D.E.; Kowala, M.; Konrad, R.J.; Cao, G. Identification and characterization of a major liver lysophosphatidylcholine acyltransferase (2008), J. Biol. Chem., 283, 8258-8265.
[Mansilla 2009] Mansilla, F.; da Costa, K.A.; Wang, S.; Kruh?ffer, M.; Lewin, T.M.; Orntoft, T.F.; Coleman, R.A.; Birkenkamp-Demtroeder, K. Lysophosphatidylcholine acyltransferase 1 (LPCAT1) overexpression in human colorectal cancer (2009), J. Mol. Med., 87, 85-97.
[Jackson 2008] Jackson, S.K.; Abate, W.; Tonks, A.J. Lysophospholipid acyltransferases: novel potential regulators of the inflammatory response and target for new drug discovery (2008), Pharmacol. Ther., 119, 104-114.
[Moessinger 2011] Moessinger, C.; Kuerschner, L.; Spandl, J.; Shevchenko, A.; Thiele, C. Human lysophosphatidylcholine acyltransferases 1 and 2 are located in lipid droplets where they catalyze the formation of phosphatidylcholine (2011), J. Biol. Chem., 286, 21330-21339.
[Zou 2011] Zou, C.; Ellis, B.M.; Smith, R.M.; Chen, B.B.; Zhao, Y.; Mallampalli, R.K. Acyl-CoA:lysophosphatidylcholine acyltransferase I (Lpcat1) catalyzes histone protein O-palmitoylation to regulate mRNA synthesis (2011), J. Biol. Chem., 286, 28019-28025.
[Bridges 2010] Bridges, J.P.; Ikegami, M.; Brilli, L.L.; Chen, X.; Mason, R.J.; Shannon, J.M. LPCAT1 regulates surfactant phospholipid synthesis and is required for transitioning to air breathing in mice (2010), J. Clin. Invest., 120, 1736-1748.
[Zhang 2012] Zhang, H.; Damude, H.G.; Yadav, N.S. Three diacylglycerol acyltransferases contribute to oil biosynthesis and normal growth in Yarrowia lipolytica (2012), Yeast, 29, 25-38.
[Ishibashi 2013] Ishibashi, M.; Varin, A.; Filomenko, R.; Lopez, T.; Athias, A.; Gambert, P.; Blache, D.; Thomas, C.; Gautier, T.; Lagrost, L.; Masson, D. Liver X receptor regulates arachidonic acid distribution and eicosanoid release in human macrophages: a key role for lysophosphatidylcholine acyltransferase 3 (2013), Arterioscler. Thromb. Vasc. Biol., 33, 1171-1179.
[Yamazaki 2013] Yamazaki, Y.; Yasuda, K.; Matsuyama, T.; Ishihara, T.; Higa, R.; Sawairi, T.; Yamaguchi, M.; Egi, M.; Akai, S.; Miyase, T.; Ikari, A.; Miwa, M.; Sugatani, J. A Penicillium sp. F33 metabolite and its synthetic derivatives inhibit acetyl-CoA:1-O-alkyl-sn-glycero-3-phosphocholine acetyltransferase (a key enzyme in platelet-activating factor biosynthesis) and carrageenan-induced paw edema in mice (2013), Biochem. Pharmacol., 86, 632-644.
[Pan 2015] Pan, X.; Chen, G.; Kazachkov, M.; Greer, M.S.; Caldo, K.M.; Zou, J.; Weselake, R.J. In vivo and in vitro evidence for biochemical coupling of reactions catalyzed by lysophosphatidylcholine acyltransferase and diacylglycerol acyltransferase (2015), J. Biol. Chem., 290, 18068-18078.
[Lin 2015] Lin, S.; Ikegami, M.; Moon, C.; Naren, A.P.; Shannon, J.M. Lysophosphatidylcholine acyltransferase 1 (LPCAT1) specifically interacts with phospholipid transfer protein starD10 to facilitate surfactant phospholipid trafficking in alveolar type II cells (2015), J. Biol. Chem., 290, 18559-18574.
[Taniguchi 2015] Taniguchi, K.; Hikiji, H.; Okinaga, T.; Hashidate-Yoshida, T.; Shindou, H.; Ariyoshi, W.; Shimizu, T.; Tominaga, K.; Nishihara, T. Essential role of lysophosphatidylcholine acyltransferase 3 in the induction of macrophage polarization in PMA-treated U937 cells (2015), J. Cell. Biochem., 116, 2840-2848.
[Lager 2015] Lager, I.; Glab, B.; Eriksson, L.; Chen, G.; Banas, A.; Stymne, S. Novel reactions in acyl editing of phosphatidylcholine by lysophosphatidylcholine transacylase (LPCT) and acyl-CoA:glycerophosphocholine acyltransferase (GPCAT) activities in microsomal preparations of plant tissues (2015), Planta, 241, 347-358.
[Eto 2020] Eto, M.; Shindou, H.; Yamamoto, S.; Tamura-Nakano, M.; Shimizu, T. Lysophosphatidylethanolamine acyltransferase 2 (LPEAT2) incorporates DHA into phospholipids and has possible functions for fatty acid-induced cell death (2020), Biochem. Biophys. Res. Commun., 526, 246-252 .
[Kawana 2019] Kawana, H.; Kano, K.; Shindou, H.; Inoue, A.; Shimizu, T.; Aoki, J. An accurate and versatile method for determining the acyl group-introducing position of lysophospholipid acyltransferases (2019), Biochim. Biophys. Acta, 1864, 1053-1060 .
[Kita 2019] Kita, Y.; Shindou, H.; Shimizu, T. Cytosolic phospholipase A2 and lysophospholipid acyltransferases (2019), Biochim. Biophys. Acta, 1864, 838-845 .
[Akagi 2016] Akagi, S.; Kono, N.; Ariyama, H.; Shindou, H.; Shimizu, T.; Arai, H. Lysophosphatidylcholine acyltransferase 1 protects against cytotoxicity induced by polyunsaturated fatty acids (2016), FASEB J., 30, 2027-2039 .
[Du 2019] Du, X.; Hu, J.; Zhang, Q.; Liu, Q.; Xiang, X.; Dong, J.; Lou, B.; He, S.; Gu, X.; Cao, Y.; Li, Y.; Ding, T. A novel assay for measuring recombinant human lysophosphatidylcholine acyltransferase 3 activity (2019), FEBS open bio, 9, 1734-1743 .
[Beilstein 2017] Beilstein, F.; Lemasson, M.; Pene, V.; Rainteau, D.; Demignot, S.; Rosenberg, A.R. Lysophosphatidylcholine acyltransferase 1 is downregulated by hepatitis C virus impact on production of lipo-viro-particles (2017), Gut, 66, 2160-2169 .
[Singh 2017] Singh, A.B.; Liu, J. Identification of hepatic lysophosphatidylcholine acyltransferase 3 as a novel target gene regulated by peroxisome proliferator-activated receptor delta (2017), J. Biol. Chem., 292, 884-897 .
[Fisher 2016] Fisher, A.B.; Dodia, C.; Sorokina, E.M.; Li, H.; Zhou, S.; Raabe, T.; Feinstein, S.I. A novel lysophosphatidylcholine acyl transferase activity is expressed by peroxiredoxin 6 (2016), J. Lipid Res., 57, 587-596 .
[Jasieniecka-Gazarkiewicz 2016] Jasieniecka-Gazarkiewicz, K.; Demski, K.; Lager, I.; Stymne, S.; Banas, A. Possible role of different yeast and plant lysophospholipid acyl-CoA acyltransferases (LPLATs) in acyl remodelling of phospholipids (2016), Lipids, 51, 15-23 .
[Klinska 2019] Klinska, S.; Jasieniecka-Gazarkiewicz, K.; Banas, A. Acyl-CoA lysophosphatidylcholine acyltransferases (LPCATs) of Camelina sativa seeds biochemical properties and function (2019), Planta, 250, 1655-1670 .
[Shindou 2017] Shindou, H.; Shimizu, T.; Okinaga, T.; Seta, Y.; Tominaga, K.; Nishihara, T. Lysophosphatidylcholine acyltransferase 4 is involved in chondrogenic differentiation of ATDC5 cells (2017), Sci. Rep., 7, 16701 .